L-glutamine biosynthesis I
Organism: Saccharomyces cerevisiae S288C
Type: Gene Ontology causal activity model

Activities:
1. glutamine synthetase activity, enabled by GLN1 [GO_REF:0000123, PMID 4156034]
   ammonium + L-glutamate(1-) + ATP(4-) => hydron + hydrogenphosphate + ADP(3-) + L-glutamine zwitterion [GO_REF:0000123]
   occurs in: cytosol [GO_REF:0000123]
   part of: L-glutamine biosynthetic process [GO_REF:0000123]

Gene products: GLN1